VCP (valosin containing protein)
Signalling relations curated in SPIKE. Organism: Homo sapiens.

- Upstream: ATM regulates (effect not stated) VCP by phosphorylation [Livingstone 2005, PMID 16140914]
- Upstream: ATR regulates (effect not stated) VCP by phosphorylation. Stokes et al (Comb Lab) [Stokes 2007, PMID 18077418]
- Upstream: PRKDC activates (+) VCP by phosphorylation [Livingstone 2005, PMID 16140914]
- Upstream: PBX1 regulates (effect not stated) VCP by transcription regulation [Qiu 2007, PMID 17200190]
- Interacts with: TFE3 (Y2H) [PMID 17145710]; NDRG1 (Y2H) [PMID 17145710]; NFKBIE (Y2H) [PMID 17145710]; UBC [PMID 12944474]; SGK1 (Y2H) [PMID 17145710, 17353931]; ATXN3 (IP) [PMID 12944474, 16713569]; NFKBIA (Y2H) [PMID 17145710]; SIK2 (Y2H) [PMID 17145710]; BRCA1 (IP) [PMID 16713569]; CFTR (Y2H) [PMID 17145710]; YWHAZ [PMID 15161933]; WRN (Y2H) [PMID 15037256, 17145710]; IL9R [PMID 11086075]; PPM1B (Y2H) [PMID 17145710, 17353931]; WRAP73 (Y2H) [PMID 17145710, 17353931]; NFKBIB (Y2H) [PMID 17145710]; TNFRSF14 (Y2H) [PMID 17145710]; HLA-B (Y2H) [PMID 17145710]; IKBKE (Y2H) [PMID 17145710, 17353931]; TRAF6 (Y2H) [PMID 14743216, 17145710, 17353931]; UBE4B [PMID 16525503]; UFD1 [PMID 16525503]; MCC (Y2H) [PMID 17145710, 17353931]; BCAR3 (Y2H) [PMID 17145710]; MAP3K3 (Y2H) [PMID 14743216, 17145710]
- Interacts with: DERL1 (Y2H) [PMID 17145710]